CCR5-GNB/G-PLCB/G signaling pathway
KEGG network element N01769, Homo sapiens
Type: Reference

[Definition]
CCL5 -> CCR5 -> GNB/G -> PLCB

[Steps]
1. CCL5 activates CCR5.
2. CCR5 activates GNB/G (GNB1, GNB2, GNB3, GNB4, GNB5, GNG2, GNG3, GNG4, GNG5, GNG7, GNG8, GNG10, GNG11, GNG12, GNG13, GNGT1, GNGT2).
3. GNB/G activates PLCB (PLCB1, PLCB2, PLCB3, PLCB4).

[Genes]
  CCL5; C-C motif chemokine ligand 5 (GeneID 6352)
  CCR5; C-C motif chemokine receptor 5 (GeneID 1234)
  GNB1; G protein subunit beta 1 (GeneID 2782)
  GNB2; G protein subunit beta 2 (GeneID 2783)
  GNB3; G protein subunit beta 3 (GeneID 2784)
  GNB4; G protein subunit beta 4 (GeneID 59345)
  GNB5; G protein subunit beta 5 (GeneID 10681)
  GNG2; G protein subunit gamma 2 (GeneID 54331)
  GNG3; G protein subunit gamma 3 (GeneID 2785)
  GNG4; G protein subunit gamma 4 (GeneID 2786)
  GNG5; G protein subunit gamma 5 (GeneID 2787)
  GNG7; G protein subunit gamma 7 (GeneID 2788)
  GNG8; G protein subunit gamma 8 (GeneID 94235)
  GNG10; G protein subunit gamma 10 (GeneID 2790)
  GNG11; G protein subunit gamma 11 (GeneID 2791)
  GNG12; G protein subunit gamma 12 (GeneID 55970)
  GNG13; G protein subunit gamma 13 (GeneID 51764)
  GNGT1; G protein subunit gamma transducin 1 (GeneID 2792)
  GNGT2; G protein subunit gamma transducin 2 (GeneID 2793)
  PLCB1; phospholipase C beta 1 (GeneID 23236)
  PLCB2; phospholipase C beta 2 (GeneID 5330)
  PLCB3; phospholipase C beta 3 (GeneID 5331)
  PLCB4; phospholipase C beta 4 (GeneID 5332)

[Network maps]
  Chemokine signaling (nt06533)

[Pathways]
  Chemokine signaling pathway (hsa04062)

[References]
  Wu Y and Yoder A. Chemokine coreceptor signaling in HIV-1 infection and pathogenesis. PLoS Pathog 5:e1000520 (2009) PMID:20041213
  Shideman CR et al. CCL5 evokes calcium signals in microglia through a kinase-, phosphoinositide-, and nucleotide-dependent mechanism. J Neurosci Res 83:1471-84 (2006) PMID:16547971
  Dorsam RT and Gutkind JS. G-protein-coupled receptors and cancer. Nat Rev Cancer 7:79-94 (2007) PMID:17251915
  Kawakami T and Xiao W. Phospholipase C-beta in immune cells. Adv Biol Regul 53:249-57 (2013) PMID:23981313
